Organism: Homo sapiens
Source: DisGeNet, disease

Members (12):
1. ABCB1, COMT, DDC, DGCR8, DTNBP1, IFNA2, LMX1B, MAOA, NOS1, POMC, TRPC6, XK

Category: Mental Disorders, Severe